Text mining of the figure suggests these Homo sapiens genes: MCU, PLN, STOM, CAV3, BCR, DAO, ALB, CAV1, CACNA1D, ORAI1
Text mining of the figure suggests these Mus musculus genes: Mcu, Pln, Stom, Cav3, Bcr, Dao, Alb, Nos3, Cav1, Cacna1d, Orai1

Caption: Calcium signaling pathway. The proteins highlighted in gray indicate the differential expression of their encoded genes in at least one comparison. The table indicates fluorescent signal intensity obtained from microarray analysis.
Paper: Transcriptional Profiles of Skeletal Muscle Associated With Increasing Severity of White Striping in Commercial Broilers. Yuwares Malila, et al. Front Physiol. 2020;11:580. PMC7308426, F5
Pathway figure: Calcium signaling pathway
